Relations of Homo sapiens GPT2 in HumanCyc, through Pathway Commons
These relations were computed from reaction records, so a cited paper may support only one of the underlying steps.

GPT2 catalyses a step that follows the step catalysed by AADAT [PMID 11863375, 12126930, 18620547]; AASS [PMID 235294, 1169916, 10775527, 11863375]; ABAT [PMID 7851425, 11238307, 11863375]; AGXT [PMID 6783036, 11863375]; AGXT2 [PMID 11863375, 19360321, 20018850]; ALDH4A1 [PMID 3944130, 8621661, 11863375, 22516612]; ASNS [PMID 2564390, 2886907, 11863375]; BCAT1 [PMID 6933702, 9165094, 9866202, 11863375, 16489927]; BCAT2 [PMID 6933702, 11170829, 11863375]; CAD [PMID 19472, 6469715, 10347152, 11863375]; CISD1 [PMID 11863375, 36194135]; CTH [PMID 11863375, 19261609, 23600844]; CTPS1 [PMID 11863375, 16179339]; CTPS2 [PMID 10899599, 11863375, 16179339]; D2HGDH [PMID 7564244, 11863375, 15070399, 16435184, 19360321]; FTCD [PMID 11863375, 12815595]; GFPT1 [PMID 1460020, 10198162, 11842094, 11863375]; GFPT2 [PMID 1460020, 10198162, 11842094, 11863375]; GGT5 [PMID 11863375, 21447318]; GLS [PMID 10719215, 11863375]; GLS2 [PMID 11863375, 17267261]; GMPS [PMID 8089153, 11863375]; GOT1 [PMID 2225456, 3346220, 6930651, 7113743, 7460273, 9866202 and 5 more]; GOT1L1 [PMID 11863375]; GOT2 [PMID 4052435, 11863375, 17442055, 19360321, 21998747, 26902786 and 1 more].
GPT2 catalyses a step that follows the step catalysed by HOGA1 [PMID 11863375, 21998747]; IDH1 [PMID 319948, 894284, 3003502, 4436326, 5114531, 9866202 and 4 more]; IDH2 [PMID 11969, 319948, 894284, 3003502, 4436326, 5114531 and 10 more]; KYAT1 [PMID 7883047, 8908429, 9866202, 10559215, 10756023, 11863375 and 4 more]; KYAT3 [PMID 11863375]; KYNU [PMID 9180257, 11863375]; L2HGDH [PMID 11863375, 15385440, 15548604, 16005139, 19360321]; LDHD [PMID 11863375, 11955284, 12127981]; ME1 [PMID 1993674, 11863375]; ME2 [PMID 11863375]; ME3 [PMID 11863375]; MOCOS [PMID 11863375]; MPST [PMID 4828222, 11863375, 16107337]; NADSYN1 [PMID 11863375, 12547821]; NFS1 [PMID 10639125, 11863375, 12785837, 12886008, 12947415, 12970193 and 18 more]; NPL [PMID 11863375]; OPLAH [PMID 9751079, 11863375, 21651516]; PFAS [PMID 8110788, 11863375]; PKLR [PMID 1296212, 1968061, 3003500, 3126495, 3511062, 4762917 and 7 more]; PKM [PMID 1296212, 1854723, 1968061, 3003500, 3511062, 4762917 and 7 more]; PPAT [PMID 8106516, 8380692, 9108165, 11863375]; PSAT1 [PMID 9866202, 11863375, 12633500, 16489927]; SCLY [PMID 11863375]; SDS [PMID 11863375, 18342636]; SLC16A1 [PMID 11863375].
GPT2 catalyses a step that follows the step catalysed by SLC16A7 [PMID 7835905, 8476015, 9425115, 9508842, 9649795, 9786900 and 6 more]; SLC16A8 [PMID 11863375]; SLC1A1 [PMID 7914198, 11863375, 14530974]; SLC1A2 [PMID 7521911, 11863375, 14530974]; SLC1A3 [PMID 11863375]; SLC1A4 [PMID 11824937, 11863375, 14502423, 14530974]; SLC1A6 [PMID 11863375, 14530974]; SLC36A1 [PMID 11390972, 11863375, 11959859, 12809675]; SLC38A5 [PMID 10823827, 11863375, 12845534]; SLC6A18 [PMID 11863375, 19478081]; TAT [PMID 6128088, 7999802, 11863375].
GPT2 catalyses a step that precedes the step catalysed by AADAT [PMID 11863375, 12126930, 18620547]; AARS1 [PMID 11863375]; AARS2 [PMID 11863375]; AASS [PMID 235294, 1169916, 10775527, 11863375]; ABAT [PMID 7851425, 11238307, 11863375]; ADHFE1 [PMID 11863375]; AGXT [PMID 6783036, 11863375]; AGXT2 [PMID 11863375, 19360321, 20018850]; ALKBH1 [PMID 11863375]; ALKBH3 [PMID 11863375]; ALKBH4 [PMID 11863375]; ALKBH5 [PMID 11863375]; ALKBH7 [PMID 11863375]; ASPH [PMID 11863375]; BBOX1 [PMID 9753662, 9866202, 11863375, 16489927]; BCAT1 [PMID 6933702, 9165094, 9866202, 11863375, 16489927]; BCAT2 [PMID 6933702, 11170829, 11863375]; CISD1 [PMID 11863375, 36194135]; EARS2 [PMID 11863375, 15779907, 19360321]; EPRS1 [PMID 11863375]; FPGS [PMID 1409616, 8662720, 10777604, 11863375, 19360321]; FTO [PMID 11863375]; GAD1 [PMID 1924293, 8088791, 10673368, 11863375]; GAD2 [PMID 1924293, 8088791, 10673368, 11863375]; GCLC [PMID 9675072, 11863375, 16608839].
GPT2 catalyses a step that precedes the step catalysed by GCLM [PMID 9675072, 11863375, 16608839]; GLUL [PMID 8551033, 9359847, 11863375, 19895308]; GOT1 [PMID 2225456, 3346220, 6930651, 7113743, 7460273, 9866202 and 5 more]; GOT1L1 [PMID 11863375]; GOT2 [PMID 4052435, 11863375, 17442055, 19360321, 21998747, 26902786 and 1 more]; JMJD7 [PMID 11863375, 29915238]; KDM3A [PMID 11863375, 16603237, 27337104]; KDM5C [PMID 11863375, 27337104]; KDM6B [PMID 11863375, 27337104]; KDM8 [PMID 11863375]; KYAT1 [PMID 8908429, 9866202, 10559215, 10756023, 11863375, 13357462 and 3 more]; KYAT3 [PMID 11863375]; LDHA [PMID 2440048, 11276087, 11377399, 11863375, 15240094]; LDHAL6A [PMID 2440048, 11377399, 11863375, 15240094]; LDHAL6B [PMID 2440048, 11377399, 11863375, 15240094, 15870898, 19360321 and 1 more]; LDHB [PMID 2440048, 11276087, 11377399, 11863375, 15240094]; LDHC [PMID 11276087, 11863375]; NAGS [PMID 7126172, 11863375, 12459178, 15050968, 19360321]; PHYH [PMID 8954107, 9565335, 10767344, 11863375, 21683154]; PSAT1 [PMID 11863375, 12633500]; RIMKLA [PMID 11863375]; RIOX1 [PMID 11863375, 23103944]; RIOX2 [PMID 11863375, 23103944]; SLC17A6 [PMID 11432869, 11863375, 12811560, 15383652]; SLC17A7 [PMID 11432869, 11863375, 12811560, 15383652].
GPT2 catalyses a step that precedes the step catalysed by SLC17A8 [PMID 11432869, 11863375, 12811560, 15383652]; SLC3A2 [PMID 7358676, 10734121, 10863037, 11863375, 14770310]; SLC7A11 [PMID 7358676, 11863375, 14770310]; TAT [PMID 6128088, 7999802, 11863375]; TET1 [PMID 11863375, 20639862, 21817016]; TMLHE [PMID 627563, 9866202, 11431483, 11802770, 11863375, 16489927]; TYW1 [PMID 11863375]; TYW5 [PMID 11863375, 20972222]; VDAC1 [PMID 11863375, 23233904]; VDAC2 [PMID 11863375]; VDAC3 [PMID 11863375].